Organism: Clostridium sp. OhILAs
Source: RegPrecise 3
Regulator type: RNA regulatory element
Size: 1 genes in 1 operons
Method: comparative genomics reconstruction; positions are relative to the first gene's start codon

Regulated operons:
Operon proS2
  Element: ATAAATCTATGATGG... at -267 (score 114.2)
  proS2 (Clos_0465): Prolyl-tRNA synthetase (EC 6.1.1.15) ## Archaeal type

Regulon: T-box(Pro) regulon
Biological process: Amino acid metabolism
Effector: Pro-tRNA
Regulator family: RF00230
Regulog: T-box(Pro) - Clostridiaceae
